Pathway figure: Experimental design and timeline
Paper: Rapamycin rescues vascular, metabolic and learning deficits in apolipoprotein E4 transgenic mice with pre-symptomatic Alzheimer’s disease. Ai-Ling Lin, et al. J Cereb Blood Flow Metab. 2017 Jan;37(1):217-226. PMC5167110, F1

Caption: Experimental design and timeline. APOE4 transgenic mice can have vascular defects as early as two weeks (0.5 months of age);metabolic/synaptic dysfunctions at four months of age; memory decline at 12 months of age., We obtained female mice at one month of age to test the hypothesis that restoring vascular functions can further impede the decline of metabolic and cognitive functions. After baseline cerebral blood flow (CBF) was measured, rapamycin diet was continuously supplied for six months. CBF was measured longitudinally using MRI after 1, 3, and 6 months of feeding. At the end-point of the study (i.e. mice at 7 months of age), blood–brain barrier (BBB) integrity was evaluated using MRI and cerebral metabolic rate of glucose (CMRGlc) was measured by PET (N = 6). A separate group of mice (N = 15) underwent behavioral assessment with Morris water maze (MWM). After MWM, mice were sacrificed and brain tissues were used for mechanistic pathway analyses using Western blot.
